Causal activity model. Organism: Mus musculus.

1. D-glucose transmembrane transporter activity, enabled by Slc2a1 [direct assay: PMID 33508319]
   ends in: Golgi lumen
   occurs in: Golgi membrane [PMID 10759149]
   starts from: cytosol
   provides input for step 2 (B4galt1 lactose synthase activity)
2. lactose synthase activity, enabled by B4galt1 (part of protein-containing complex) [mutant phenotype: PMID 9155011]
   occurs in: Golgi lumen
   part of: lactose biosynthetic process [PMID 9155011]
3. UDP-galactose transmembrane transporter activity, enabled by Slc35a2 [direct assay: PMID 10578063]
   ends in: Golgi lumen [PMID 33508319]
   occurs in: Golgi membrane [PMID 10578063]
   starts from: cytosol [PMID 33508319]
   provides input for step 4 (Lalba lactose synthase activity)
4. lactose synthase activity, enabled by Lalba (part of protein-containing complex) [direct assay: PMID 11485999]
   occurs in: Golgi membrane
   part of: lactose biosynthetic process [PMID 8022817]

Gene products: B4galt1, Lalba, Slc2a1, Slc35a2

Model: lactose biosynthetic process (Mouse)
Sourced from: gomodel:R-HSA-5653890